MNXR118796: reaction in the MetaNetX namespace

Reaction: D-glucose + ginsenoside C-O = (20S)-ginsenoside Rb2 + H2O
Mass and charge balanced.

The same reaction in each source database:
- MetaCyc RXN-14608: ginsenoside Rb2 + H2O => ginsenoside C-O + D-glucopyranose
- ModelSEED rxn44880: H2O + ginsenoside Rb2 = D-Glucose + ginsenoside C-O
